octylmethoxycinnamate
Chironomus riparius, Comparative Toxicogenomics Database, MeSH C118580

Octylmethoxycinnamate results in increased expression of mRNA:
- ECR (PMID 23591065)
